OptFlux repository model iTO977: glycosylphosphatidylinositol (GPI) biosynthesis
Organism: Saccharomyces cerevisiae S288C
8 reactions and 15 genes.

1. UDP-GlcNAc-binding and catalytic
   1-phosphatidyl-1D-myo-inositols_C11H17O13PR2 + UDP-N-acetyl-D-glucosamine => UMP_C9H13N2O9P + N-acetylglucosaminylphosphatidylinositol  (cytoplasm)
   Genes: ((((SPT14 and GPI2) and GPI15) and GPI19) and GPI1) and ERI1

2. N-acetylglucosaminylphosphatidylinositol deacetylase, EC 3.5.1.89
   N-acetylglucosaminylphosphatidylinositol => acetate_C2H4O2 + glucosaminylphosphatidylinositol  (cytoplasm)
   Genes: GPI12

3. phosphatidylinositol glycan
   acyl CoAs + glucosaminylphosphatidylinositol => coenzyme A_C21H36N7O16P3S + glucosaminyl(acyl)phosphatidylinositol  (cytoplasm)
   Genes: GWT1

4. Glycosylphosphatidylinositol-alpha 1,4 mannosyltransferase I
   glucosaminyl(acyl)phosphatidylinositol + dolichyl phosphate D-mannose_C31H55O9P => mannoseglucosaminyl(acyl)phosphatidylinositol + dolichyl phosphate  (cytoplasm)
   Genes: GPI14 and PBN1

5. phosphatidylinositol glycan
   phosphatidylethanolamines_C7H12NO8PR2 + mannoseglucosaminyl(acyl)phosphatidylinositol => phosphatidylethanolaminemannoseglucosaminyl(acyl)phosphatidylinositol  (cytoplasm)
   Genes: MCD4

6. mannosyltransferase
   phosphatidylethanolaminemannoseglucosaminyl(acyl)phosphatidylinositol + dolichyl phosphate D-mannose_C31H55O9P => phosphatidylethanolamine-Man(2)GlcN-(acyl)-P-inositol + dolichyl phosphate  (cytoplasm)
   Genes: GPI18

7. putative alpha 1,2 mannosyltransferase
   phosphatidylethanolamine-Man(2)GlcN-(acyl)-P-inositol + dolichyl phosphate D-mannose_C31H55O9P => phosphatidylethanolamine-Man(3)GlcN-(acyl)-P-inositol + dolichyl phosphate  (cytoplasm)
   Genes: GPI10

8. phosphatidylinositol glycan
   phosphatidylethanolamine-Man(3)GlcN-(acyl)-P-inositol + phosphatidylethanolamines_C7H12NO8PR2 => phosphatidylethanolamine(2)-Man(3)GlcN-(acyl)-P-inosito  (cytoplasm)
   Genes: GPI11 or GPI13